A KEGG ortholog group

Functional classification
- KEGG Orthology (KO) > Brite Hierarchies > Viral protein families > Viral proteins
- Viral proteins > dsDNA viruses > Autographa californica nuclear polyhedrosis virus

The ortholog described above: Alphabaculovirus alkaline nuclease
KEGG ortholog K21233
Symbol: AN

References
- Li L and Rohrmann GF. Characterization of a baculovirus alkaline nuclease. J Virol 74:6401-7 (2000) PMID:10864651
